Teratogens
Homo sapiens, Comparative Toxicogenomics Database, MeSH D013723

Teratogens results in increased expression of mRNA:
- CDX2, GATA6, HAND1, HAND2, HNF1B, LEFTY1, LEFTY2, NODAL, PTHLH, RGS4, TBX3 (PMID 33147516)

Teratogens results in decreased expression of mRNA:
- CDH9, FCN3, HESX1, HNF4A, MYO3B, PLVAP, TRPM8, WNT1 (PMID 33147516)
